Biosynthesis of bottromycin A2 in Streptomyces bottropensis DSM40262

Organism: Streptomyces bottropensis DSM40262 (NCBI taxon 42235)
Biosynthetic class: ribosomal, RiPP (RiPP type Bottromycin; peptidases BmbG, BmbH, BmbK, BmbH, BmbG, BmbK; precursor peptide BmbC, core GPVVVFDC)
Locus: HE983629.1, positions 1377-18956. Evidence linking the locus to the compound: Knock-out studies; Heterologous expression
Annotation: completeness complete, quality questionable.

Compounds
- bottromycin A2: C42H62N8O7S, 822.4462 Da; SMILES [H][C@@]12[C@H](C)CCN1C(=O)CN\C(=N/[C@H](C(=O)N[C@@H]([C@@H](C)C1=CC=CC=C1)C(=O)N[C@H](CC(=O)OC)C1=NC=CS1)C(C)(C)C)[C@@H](NC(=O)[C@@H](NC2=O)C(C)C)C(C)(C)C; bioactivity: antibacterial; database ids npatlas:NPA04746, chemspider:26365309, pubchem:3081434

Genes, in cluster order
- BmbT (CCM09440.1; 445 aa, - strand): putative integral membrane protein. predicted role: transport; putatively involved in self-resistance
- BmbA (CCM09441.1; 279 aa, - strand): putative SAM-dependent O-methyltransferase. putatively converts β-COOH of Asp residue to methyl ester
- BmbB (CCM09442.1; 630 aa, + strand): putative radical S-adenosylmethionine (SAM) enzyme. predicted role: biosynthetic, additional; putatively catalyzes β-methylation; domains TIGR03975, Bottromycin_Methyltransferase_RRE
- BmbC (CCM09443.1; 44 aa, + strand): precursor peptide
- BmbD (CCM09444.1; 410 aa, + strand): YcaO-like protein. predicted role: biosynthetic, additional; domains YcaO
- BmbE (CCM09445.1; 463 aa, + strand): YcaO-like protein. predicted role: biosynthetic, additional; putatively catalyses ATP-dependent thiazoline formation; domains YcaO
- BmbF (CCM09446.1; 670 aa, + strand): putative radical S-adenosylmethionine (SAM) enzyme. predicted role: biosynthetic, additional; putatively catalyzes β-methylation; domains TIGR03975, Bottromycin_Methyltransferase_RRE
- BmbG (CCM09447.1; 333 aa, + strand): putative protease. predicted role: biosynthetic; putative follower peptide removal; domains botH, PF00561
- BmbH (CCM09448.1; 415 aa, + strand): putative protease. putative follower peptide removal
- BmbI (CCM09449.1; 410 aa, + strand): putative cytochrome P450. predicted role: biosynthetic, additional; domains p450
- BmbJ (CCM09450.1; 677 aa, + strand): putative radical S-adenosylmethionine (SAM) enzyme. predicted role: biosynthetic, additional; putatively catalyzes β-methylation; domains TIGR03975, Bottromycin_Methyltransferase_RRE
- BmbR (CCM09451.1; 184 aa, + strand): putative negative transcriptional regulator
- BmbK (CCM09452.1; 504 aa, + strand): putative aminopeptidase. putatively removes N-terminal methionine

References: PMID 19115340, PMID 6337880, PMID 7014241, doi:10.1039/C2SC21183A, doi:10.1039/D0NP00097C